# SRM
Organism: Homo sapiens

Complexes listed under this subunit:
HT_SC_Cluster340: SRM, SMS [Compleat]
SRM x2 [PDB; PDB:2o0l, PDB:2o05, PDB:3rw9, PDB:2o07, PDB:2o06]
HT_DM_Cluster473: CIDEA, SRM, CIDEC, CIDEB [Compleat; PMID 22036573]